Neomycin C (cpd11297) in ModelSEED biochemistry

formula C23H52N6O13, charge 6, mass 620.0; SMILES [NH3+]C[C@H]1O[C@H](O[C@H]2[C@H](O[C@@H]3O[C@H](CO)[C@@H](O[C@H]4O[C@H](C[NH3+])[C@@H](O)[C@H](O)[C@H]4[NH3+])[C@H]3O)[C@@H](O)[C@H]([NH3+])C[C@@H]2[NH3+])[C@H]([NH3+])[C@@H](O)[C@@H]1O; InChIKey PGBHMTALBVVCIT-VZXHOKRSSA-T

Synonyms: (1R,2R,3S,4R,6S)-4,6-diammmonio-2-{[3-O-(2,6-diammmonio-2,6-dideoxy-alpha-D-glucopyranosyl)-beta-D-ribofuranosyl]oxy}-3-hydroxycyclohexyl 2,6-diammmonio-2,6-dideoxy-alpha-D-glucopyranoside

KEGG C15652; MetaCyc CPD-14141; ChEBI 65077

Formed in:
- L-Glutamine + 6'''-Deamino-6'''-dehydro-6'''-oxoneomycin C <=> 2-Oxoglutaramate + Neomycin C (rxn15857, EC 2.6.1.-)
- H2O [inside] + ATP [inside] + Neomycin C [inside] => ADP [inside] + Phosphate [inside] + H+ [inside] + Neomycin C [outside] (rxn18795, EC 3.6.3.44)
Consumed in:
- Neomycin C <=> Neomycin B (rxn15858, EC 5.1.3.-)
- 2-Oxoglutarate + Neomycin C <=> L-Glutamate + 6'''-Deamino-6'''-dehydro-6'''-oxoneomycin C (rxn23443, EC 2.6.1.-, 2.6.1.95)
- S-Adenosyl-L-methionine + H+ + Neomycin C + Donor-H2 <=> L-Methionine + Neomycin B + 5'-Deoxyadenosine + Sulfur-Acceptors (rxn52493)